Pathway figure: Transcriptomic and Metabolomic Analysis of Seedling-Stage Soybean Responses to PEG-Simulated Drought Stress
Paper: Transcriptomic and Metabolomic Analysis of Seedling-Stage Soybean Responses to PEG-Simulated Drought Stress. Xiyue Wang, et al. Int J Mol Sci. 2022 Jun;23(12):6869. PMC9224651, F4a
Automatic matches of the figure's words to Homo sapiens gene names (unchecked): CCR1

Caption: Map of gene expression differences in MAPK signaling pathway of the plant. (a) HN65, (b) HN44.
